Kinetic measurements of one enzymatic reaction
Mus musculus: aryl sulfotransferase (EC 2.8.2.1), Sult1c1 (Q80VR3). Source: Molecular cloning and expression of a cDNA encoding an olfactory-specific mouse phenol sulphotransferase (PMID 9560327).
  forward direction; tissue olfactory organ; rate law Michaelis-Menten; recombinant; pH 7.8, 37 °C; concentration(N-Hydroxy-2-acetamidofluorene) 1e-06 to 1e-05 M, Km(N-Hydroxy-2-acetamidofluorene) 2.6e-06 ± 2e-08 M, concentration(3'-Phosphoadenylyl sulfate) 2.5e-05 M, Vmax 1.182e-08 ± 3.333e-10 mol s^-1 g^-1

Reaction: 3'-Phosphoadenylyl sulfate + N-Hydroxy-2-acetamidofluorene <-> Adenosine 3',5'-bisphosphate + 2-Acetamidofluorene N-sulfate (SABIO-RK)